# Hs2st1, heparan sulfate 2-O-sulfotransferase 1 (Rattus norvegicus)

Lipid-related gene in the LIPID MAPS Proteome Database (LMP013087). Gene ID 292155. UniProt Q5BJX3.

Map Location: 2q44
KEGG pathways: Glycosaminoglycan biosynthesis - heparan sulfate / heparin
Reactome pathways: Disease; Glycogen storage diseases; Glycosaminoglycan metabolism; Heparan sulfate/heparin (HS-GAG) metabolism; HS-GAG biosynthesis; Metabolism; Metabolism of carbohydrates; MPS I - Hurler syndrome; MPS II - Hunter syndrome; MPS IIIA - Sanfilippo syndrome A; MPS IIIB - Sanfilippo syndrome B; MPS IIIC - Sanfilippo syndrome C; MPS IIID - Sanfilippo syndrome D; MPS IV - Morquio syndrome A; MPS IV - Morquio syndrome B; MPS IX - Natowicz syndrome; MPS VII - Sly syndrome; MPS VI - Maroteaux-Lamy syndrome; Mucopolysaccharidoses; Myoclonic epilepsy of Lafora
GO function: heparan sulfate 2-O-sulfotransferase activity (IEA)
GO process: heparan sulfate proteoglycan biosynthetic process, polysaccharide chain biosynthetic process (IEA); heparin metabolic process (IEA); ureteric bud formation (IEA)
GO component: integral component of membrane (IEA)
Domains: Heparan sulphate 2-O-sulfotransferase; P-loop containing nucleoside triphosphate hydrolase; Sulfotransferase